Regulated entity: NCOR1
Type: protein
Organism: Homo sapiens
Identifier: O75376
Protein name: Nuclear receptor corepressor 1

Curated causal relations that act on it:
1. SIRT1 (NAD-dependent protein deacetylase sirtuin-1) up-regulates NCOR1.
  Evidence (PMID 22395773; Homo sapiens): In differentiated adipocyte cell lines, SIRT1 inhibits adipogenesis and enhances fat mobilization through lipolysis by suppressing the activity of PPARγ. SIRT1 achieves this by promoting the assembly of a corepressor complex, involving NCoR1 and SMRT, on the promoters of PPARγ target genes to repress their transcription.
2. AKT (protein family: AKT1, AKT2, AKT3) down-regulates NCOR1 by phosphorylation at Ser1450 (TVRSRHTsVVSSGPS).
  Evidence (PMID 23940660; Homo sapiens, leukemia cell): Akt-induced phosphorylation of n-cor at serine 1450 contributes to its misfolded conformational dependent loss (mcdl) in acute myeloid leukemia of the m5 subtype.
3. AKT1 (RAC-alpha serine/threonine-protein kinase) down-regulates NCOR1 by phosphorylation at Ser1450 (TVRSRHTsVVSSGPS).
  Evidence (PMID 23940660; Homo sapiens, leukemia cell): Akt-induced phosphorylation of n-cor at serine 1450 contributes to its misfolded conformational dependent loss (mcdl) in acute myeloid leukemia of the m5 subtype.